# Repaglinide
KEGG compound C07670

Properties
Formula: C27H36N2O4
Exact mass: 452.2675
Mol weight: 452.58

Comment
Same as: D00594

Cross-references
CAS: 135062-02-1
PubChem: 9872
PDB-CCD: BJX[PDBj]
NIKKAJI: J555.407A
